etv5b (ZFIN:ZDB-GENE-991228-4)
Organism: Danio rerio
Type: Gene Ontology causal activity model

Annotated activities:
- etv5b acts causally upstream of or within regulation of mitotic cell cycle [PMID 23250211]
- etv5b acts causally upstream of or within limb morphogenesis [PMID 19386268]
- etv5b acts causally upstream of or within hypothalamus cell differentiation [PMID 23250211]
- etv5b acts causally upstream of or within motor neuron axon guidance [PMID 27273160]
- etv5b acts causally upstream of or within pronephros development [PMID 21184241]
- etv5b has sequence-specific DNA binding [PMID 18177854]